Dinoprost
Oryctolagus cuniculus, Comparative Toxicogenomics Database, MeSH D015237

Interactions in context:
- Dinoprost affects the reaction [[GNRH1 protein binds to and results in increased activity of GNRHR protein] which results in decreased chemical synthesis of Progesterone] (PMID 20880984)
